MNXR145898: Acetyl-CoA:1-alkyl-sn-glycero-3-phosphocholine 2-O-acetyltransferase

Reaction: acetyl-CoA + 1-Alkyl-sn-glycero-3-phosphocholine = CoA + 2-Acetyl-1-alkyl-sn-glycero-3-phosphocholine
Not balanced or not checked.
EC numbers: 2.3.1.67 (1-alkylglycerophosphocholine O-acetyltransferase)

The same reaction in each source database:
- ModelSEED rxn02462 (Acetyl-CoA:1-alkyl-sn-glycero-3-phosphocholine 2-O-acetyltransferase; R03437): Acetyl-CoA + 1-Alkyl-sn-glycero-3-phosphocholine = CoA + 2-Acetyl-1-alkyl-sn-glycero-3-phosphocholine
- ModelSEED rxn33108 (Acetyl-CoA:1-alkyl-sn-glycero-3-phosphocholine 2-O-acetyltransferase; rxn759_r): Acetyl-CoA + 1-Alkyl-sn-glycero-3-phosphocholine = CoA + 2-Acetyl-1-alkyl-sn-glycero-3-phosphocholine
